A drug

Efficacy:
  Antibacterial

The drug described above: Sulfomyxin (USAN/INN)
KEGG drug D05959
Also called: Dynamyxin (TN)

Cross-references:
  CAS: 1405-52-3
  PubChem: 47207617
